MNXR202302: reaction in the MetaNetX namespace

Reaction: (9S)-hydroperoxy-(10E,12Z)-octadecadienoate = (11S)-hydroxy-(9S,10S)-epoxy-(12Z)-octadecenoate
Mass and charge balanced.
Compounds:
- (9S)-hydroperoxy-(10E,12Z)-octadecadienoate (MNXM1105885; chebi:60955), C18H31O4, charge -1, SMILES CCCCC/C=C\C=C\[C@H](CCCCCCCC(=O)[O-])OO
- (11S)-hydroxy-(9S,10S)-epoxy-(12Z)-octadecenoate (MNXM1378765; chebi:194351), C18H31O4, charge -1, SMILES CCCCC/C=C\[C@H](O)[C@@H]1O[C@H]1CCCCCCCC(=O)[O-]

The same reaction in each source database:
- Rhea 75591: (9S)-hydroperoxy-(10E,12Z)-octadecadienoate = (11S)-hydroxy-(9S,10S)-epoxy-(12Z)-octadecenoate
